Betamethasone
Mus musculus, Comparative Toxicogenomics Database, MeSH D001623

Betamethasone results in increased expression of mRNA:
- Hsd17b4 (PMID 29901742)

Effects on cell and tissue processes:
- Betamethasone promotes the reaction [INS protein results in increased establishment of protein localization to plasma membrane], in 3T3-L1 Cells (PMID 30591588)
- Betamethasone promotes the reaction [[INS protein results in increased establishment of protein localization to plasma membrane] which affects the localization of SLC2A4 protein], in 3T3-L1 Cells (PMID 30591588)
- Betamethasone inhibits the reaction [Oxazolone results in increased positive regulation of cellular extravasation], in Ear, Skin (PMID 8273557)
- Betamethasone inhibits the reaction [Phorbol Esters results in increased positive regulation of cellular extravasation], in Ear, Skin (PMID 8273557)
